ZNF490
Organism: Homo sapiens
Identifier: Q9ULM2
Protein name: Zinc finger protein 490

Regulation collected from pathway and interaction resources:
1. Transcription factors without a cited paper, each regulates transcription of ZNF490: STAT1 [KEGG, PAZAR, DoRothEA confidence A]
2. Binding partners, no direction known: CEP70 [HuRI, IntAct; PMID 25416956, 31515488, 32296183]; KRTAP10-7 [HuRI, IntAct; PMID 25416956, 32296183]; MDFI [HuRI, IntAct; PMID 21516116, 25416956, 32296183]; MTUS2 [HuRI, IntAct; PMID 21516116, 25416956, 31515488]; NDEL1 [HuRI, IntAct; PMID 25416956, 32296183]; TRIM41 [HuRI, IntAct; PMID 25416956, 31515488, 32296183]; ZC4H2 [HuRI, IntAct; PMID 25416956, 31515488, 32296183]

Intercellular roles and location: intracellular